Curated chemical-gene interactions, Comparative Toxicogenomics Database
Organism: Homo sapiens

Interactions in context:
- the compound inhibits the reaction [[TNF protein co-treated with IL4 protein] results in increased expression of CCL17 mRNA] (PMID 18325701)
- the compound inhibits the reaction [[TNF protein co-treated with IL4 protein] results in increased secretion of CCL17 protein] (PMID 18325701)
- the compound inhibits the reaction [[Tetradecanoylphorbol Acetate co-treated with Calcimycin] results in increased expression of IL4 protein] (PMID 18325701)
- the compound inhibits the reaction [[Tetradecanoylphorbol Acetate co-treated with Calcimycin] results in increased expression of IL5 protein] (PMID 18325701)

Compound: Houttuynia cordata extract (MeSH C442781)
